# voltage-dependent calcium channel L type alpha-1S
KEGG ortholog K04857
Symbol: CACNA1S, CAV1.1

Pathways:
- MAPK signaling pathway (map04010)
- Calcium signaling pathway (map04020)
- cGMP-PKG signaling pathway (map04022)
- cAMP signaling pathway (map04024)
- Cardiac muscle contraction (map04260)
- Adrenergic signaling in cardiomyocytes (map04261)
- Vascular smooth muscle contraction (map04270)
- Retrograde endocannabinoid signaling (map04723)
- Cholinergic synapse (map04725)
- Serotonergic synapse (map04726)
- GABAergic synapse (map04727)
- Insulin secretion (map04911)
- GnRH signaling pathway (map04912)
- Oxytocin signaling pathway (map04921)
- Renin secretion (map04924)
- Aldosterone synthesis and secretion (map04925)
- Cortisol synthesis and secretion (map04927)
- GnRH secretion (map04929)
- Cushing syndrome (map04934)
- Growth hormone synthesis, secretion and action (map04935)
- Alzheimer disease (map05010)
- Prion disease (map05020)
- Pathways of neurodegeneration - multiple diseases (map05022)
- Chemical carcinogenesis - receptor activation (map05207)
- Hypertrophic cardiomyopathy (map05410)
- Arrhythmogenic right ventricular cardiomyopathy (map05412)
- Dilated cardiomyopathy (map05414)

Diseases:
- Periodic paralysis (H00215)
- Hypokalemic periodic paralysis (H00746)
- Thyrotoxic hypokalemic periodic paralysis (H00747)
- Congenital myopathy (H01810)
- Malignant hyperthermia (H02646)

Functional classification:
- KEGG Orthology (KO) > Brite Hierarchies > Protein families: signaling and cellular processes > Ion channels
- Ion channels > Voltage-gated cation channels > Calcium channel, voltage-gated (Cav)

Genes in model organisms:
- Homo sapiens (human): CACNA1S
- Mus musculus (house mouse): Cacna1s
- Rattus norvegicus (rat): Cacna1s
- Danio rerio (zebrafish): cacna1sb, cacna1sa

Cross-references:
- GO: 0005245
- TC: 1.A.1.11.2

References:
- Pirone A et al. Identification and functional characterization of malignant hyperthermia mutation T1354S in the outer pore of the Cavalpha1S-subunit. Am J Physiol Cell Physiol 299:C1345-54 (2010) doi:10.1152/ajpcell.00008.2010
- Ptacek LJ et al. Dihydropyridine receptor mutations cause hypokalemic periodic paralysis. Cell 77:863-8 (1994) PMID:8004673
